Thiamine metabolism in Mycoplasmoides pneumoniae M129
Subsystem of OptFlux repository model iJW145, a genome-scale metabolic model of Mycoplasmoides pneumoniae M129. It holds 2 reactions and 1 gene.
The model file names no subsystems; reactions are grouped by the subsystem or pathway that their identifiers have in BiGG, VMH, KEGG or MetaCyc, so a group may be only a fragment of its pathway.

1. ATP:thiamine phosphotransferase
   ATP + Thiamin => Thiamin monophosphate + H+ + ADP  (cytosol)
   KEGG R02134

2. ATP:thiamin-phosphate phosphotransferase
   ATP + Thiamin monophosphate => ADP + Thiamin diphosphate  (cytosol)
   Genes: MPN550
   KEGG R00617